Biosynthesis of  in Chondromyces  crocatus  Cm c5

Organism: Chondromyces  crocatus  Cm c5 (NCBI taxon 1)
Biosynthetic class: NRPS, Type I
Locus: AM179409.1. Evidence linking the locus to the compound: Correlation of genomic and metabolomic data [doi:10.1021/ja4047153]; Knock-out studies [doi:10.1021/ja4047153]; In vitro expression [doi:10.1021/ja4047153]; Heterologous expression [doi:10.1021/ja4047153]
Annotation: completeness unknown, quality high, entry retired (Missing compound name).

n the genome sequence, there is no explicit demarcation of the start and end points corresponding to the biosynthetic gene cluster (BGC) associated with the molecule of interest.

References: doi:10.1021/ja4047153